Alanine and Aspartate Metabolism in Escherichia coli BW2952
Subsystem of iBWG_1329, a genome-scale metabolic model of Escherichia coli BW2952. It holds 10 reactions and 13 genes.

1. Alanine racemase (ALAR), EC 5.1.1.1
   L-Alanine <=> D-Alanine  (cytosol)
   Genes: BWG_RS05630 or BWG_RS20875

2. D-Amino acid dehydrogenase (DAAD), EC 1.4.99.1
   D-Alanine + Flavin adenine dinucleotide oxidized + H2O => Flavin adenine dinucleotide reduced + Ammonium + Pyruvate  (cytosol)
   Genes: BWG_RS05625

3. L-alanine transaminase (ALATA_L), EC 2.6.1.2
   2-Oxoglutarate + L-Alanine <=> L-Glutamate + Pyruvate  (cytosol)
   Genes: BWG_RS11395 or BWG_RS11850

4. Aspartate transaminase (ASPTA), EC 2.6.1.1
   2-Oxoglutarate + L-Aspartate <=> L-Glutamate + Oxaloacetate  (cytosol)
   Genes: BWG_RS04345

5. L-asparaginase (ASNNpp), EC 3.5.1.38, 3.5.5.4, 3.5.1.1
   L-Asparagine + H2O => L-Aspartate + Ammonium  (periplasm)
   Genes: BWG_RS14810

6. Valine-pyruvate aminotransferase (VPAMTr_copy2), EC 2.6.1.66
   3-Methyl-2-oxobutanoate + L-Alanine => Pyruvate + L-Valine  (cytosol)
   Genes: BWG_RS18005

7. L-asparaginase (ASNN), EC 3.5.1.38, 3.5.5.4, 3.5.1.1
   L-Asparagine + H2O => L-Aspartate + Ammonium  (cytosol)
   Genes: BWG_RS08710 or BWG_RS03835

8. Asparagine synthase (glutamine-hydrolysing) (ASNS1), EC 6.3.5.4
   L-Aspartate + ATP + L-Glutamine + H2O => AMP + L-Asparagine + L-Glutamate + H+ + Diphosphate  (cytosol)
   Genes: asnB

9. Asparagine synthetase (ASNS2), EC 6.3.1.1, 6.3.5.4
   L-Aspartate + ATP + Ammonium => AMP + L-Asparagine + H+ + Diphosphate  (cytosol)
   Genes: BWG_RS18925

10. L-aspartase (ASPT), EC 4.3.1.1
   L-Aspartate => Fumarate + Ammonium  (cytosol)
   Genes: BWG_RS21335